Feist2007_EcMetabol_flux2 (BioModels MODEL3023641273): Murein Biosynthesis
Organism: Escherichia coli
15 reactions and 9 genes.

reaction | equation | compartment | EC | gene rule | PMID
murein polymerizing transglycosylase | 2 Undecaprenyl diphospho N acetylmuramoyl N acetylglucosamine L ala D glu meso 2 6 diaminopimeloyl D ala D ala [cytosol] → 2 H [cytosol] + 2 Undecaprenyl diphosphate [cytosol] + two linked disacharide pentapeptide murein units uncrosslinked middle of chain [periplasm] | several | - | pbpC [b2519] or mrcB [b0149] or mrcA [b3396] | -
murein crosslinking transpeptidase 1A A2pm D ala periplasm | two linked disacharide pentapeptide murein units uncrosslinked middle of chain → D Alanine + two disacharide linked murein units pentapeptide crosslinked tetrapeptide A2pm D ala middle of chain | periplasm | - | ftsI [b0084] or mrdA [b0635] or mrcB [b0149] or mrcA [b3396] | -
murein D D carboxypeptidase murein5px4p periplasm | H2O + two disacharide linked murein units pentapeptide crosslinked tetrapeptide A2pm D ala middle of chain → D Alanine + two disacharide linked murein units tetrapeptide corsslinked tetrapeptide A2pm D ala middle of chain | periplasm | 3.4.16.4 | dacA [b0632] or dacB [b3182] or dacC [b0839] or dacD [b2010] | -
murein L D carboxypeptidase murein5px4p periplasm | H2O + two disacharide linked murein units pentapeptide crosslinked tetrapeptide A2pm D ala middle of chain → D Alanyl D alanine + two disacharide linked murein units tripeptide crosslinked tetrapeptide A2pm D ala middle of chain | periplasm | 3.4.17.13 | - | -
murein crosslinking transpeptidase 1B A2pm A2pm periplasm | two linked disacharide pentapeptide murein units uncrosslinked middle of chain → D Alanyl D alanine + two disacharide linked murein units pentapeptide corsslinked tripeptide A2pm A2pm middle of chain | periplasm | - | mrcB [b0149] or mrcA [b3396] | -
murein L D carboxypeptidase murein5px3p periplasm | H2O + two disacharide linked murein units pentapeptide corsslinked tripeptide A2pm A2pm middle of chain → D Alanyl D alanine + two disacharide linked murein units tripeptide crosslinked tripeptide A2pm A2pm middle of chain | periplasm | 3.4.17.13 | - | -
murein D D carboxypeptidase murein5p5p periplasm | H2O + two linked disacharide pentapeptide murein units uncrosslinked middle of chain → D Alanine + two linked disacharide pentapeptide and tetrapeptide murein units uncrosslinked middle of chain | periplasm | 3.4.16.4 | dacA [b0632] or dacB [b3182] or dacC [b0839] or dacD [b2010] | -
murein D D carboxypeptidase murein5p4p periplasm | H2O + two linked disacharide pentapeptide and tetrapeptide murein units uncrosslinked middle of chain → D Alanine + two linked disacharide tetrapeptide murein units uncrosslinked middle of chain | periplasm | 3.4.16.4 | dacA [b0632] or dacB [b3182] or dacC [b0839] or dacD [b2010] | -
murein L D carboxypeptidase murein4p4p periplasm | H2O + two linked disacharide tetrapeptide murein units uncrosslinked middle of chain → D Alanine + two linked disacharide tetrapeptide and tripeptide murein units uncrosslinked middle of chain | periplasm | 3.4.17.13 | - | -
murein L D carboxypeptidase murein4p3p periplasm | H2O + two linked disacharide tetrapeptide and tripeptide murein units uncrosslinked middle of chain → D Alanine + two linked disacharide tripeptide murein units uncrosslinked middle of chain | periplasm | 3.4.17.13 | - | -
murein L D carboxypeptidase murein5p5p periplasm | H2O + two linked disacharide pentapeptide murein units uncrosslinked middle of chain → D Alanyl D alanine + two linked disacharide pentapeptide and tripeptide murein units uncrosslinked middle of chain | periplasm | 3.4.17.13 | - | -
murein D D carboxypeptidase murein5p3p periplasm | H2O + two linked disacharide pentapeptide and tripeptide murein units uncrosslinked middle of chain → D Alanine + two linked disacharide tetrapeptide and tripeptide murein units uncrosslinked middle of chain | periplasm | 3.4.16.4 | dacA [b0632] or dacB [b3182] or dacC [b0839] or dacD [b2010] | -
murein polymerizing transglycosylase 2 three linked units | Undecaprenyl diphospho N acetylmuramoyl N acetylglucosamine L ala D glu meso 2 6 diaminopimeloyl D ala D ala [cytosol] + two linked disacharide pentapeptide murein units uncrosslinked middle of chain [periplasm] → H [cytosol] + Undecaprenyl diphosphate [cytosol] + three linked disacharide pentapeptide murein units uncrosslinked middle of chain [periplasm] | several | - | mrcB [b0149] or pbpC [b2519] or mrcA [b3396] | -
murein crosslinking transpeptidase 1A A2pm D ala periplasm | three linked disacharide pentapeptide murein units uncrosslinked middle of chain → 2 D Alanine + three disacharide linked murein units pentapeptide crosslinked tetrapeptide A2pm D ala tetrapeptide corsslinked tetrapeptide A2pm D ala middle of chain | periplasm | - | ftsI [b0084] or mrdA [b0635] or mrcA [b3396] or mrcB [b0149] | -
murein D D carboxypeptidase murein5px4px4p periplasm | H2O + three disacharide linked murein units pentapeptide crosslinked tetrapeptide A2pm D ala tetrapeptide corsslinked tetrapeptide A2pm D ala middle of chain → D Alanine + three disacharide linked murein units tetrapeptide crosslinked tetrapeptide A2pm D ala tetrapeptide corsslinked tetrapeptide A2pm D ala middle of chain | periplasm | 3.4.16.4 | dacA [b0632] or dacB [b3182] or dacC [b0839] or dacD [b2010] | -